CellML model, repository ComputationalPhysiology/odezoo: Mathematical Model Of Action Potentials In The Periphery Of The Sinoatrial Node, 2000

Publication: PMID 10899081

The CellML version of this model has been curated and unit checked by Penny Noble and it is known to run in OpenCell and COR to recreate the published results. The units have been checked and they are consistent. The Zhang model has since been updated by Alan Garny et al. (2003) and this model has also been described in CellML and can be found in the model repository.
ABSTRACT: Mathematical models of the action potential in the periphery and center of the rabbit sinoatrial (SA) node have been developed on the basis of published experimental data. Simulated action potentials are consistent with those recorded experimentally: the model-generated peripheral action potential has a more negative takeoff potential, faster upstroke, more positive peak value, prominent phase 1 repolarization, greater amplitude, shorter duration, and more negative maximum diastolic potential than the model-generated central action potential. In addition, the model peripheral cell shows faster pacemaking. The models behave qualitatively the same as tissue from the periphery and center of the SA node in response to block of tetrodotoxin-sensitive Na(+) current, L- and T-type Ca(2+) currents, 4-aminopyridine-sensitive transient outward current, rapid and slow delayed rectifying K(+) currents, and hyperpolarization-activated current. A one-dimensional model of a string of SA node tissue, incorporating regional heterogeneity, coupled to a string of atrial tissue has been constructed to simulate the behavior of the intact SA node. In the one-dimensional model, the spontaneous action potential initiated in the center propagates to the periphery at approximately 0.06 m/s and then into the atrial muscle at 0.62 m/s.
The original paper is cited below.
Mathematical models of action potentials in the periphery and center of the rabbit sinoatrial node, H. Zhang, A.V. Holden, I. Honjo, M. Lei, T. Varghese and M.R. Boyett, 2000, American Journal of Physiology, 279, H397-H421. PubMed ID: 10899081

Component membrane
  values: dCell = 0, V = -39.0136 millivolt, R = 8314 millijoule per mole kelvin, T = 310 kelvin, F = 96845 coulomb per mole, CmCentre = 2e-05 microF, CmPeriphery = 6.5e-05 microF
  FCell = 1.07 * (3 * dCell - 0.1) / (3 * (1 + 0.7745 * exp((-(3 * dCell - 2.05)) / 0.295)))
  Cm = CmCentre + FCell * (CmPeriphery - CmCentre)
  d(V)/dtime = (-1) / Cm * (i_Na + i_Ca_L + i_Ca_T + i_to + i_sus + i_K_r + i_K_s + i_f_Na + i_f_K + i_b_Na + i_b_Ca + i_b_K + i_NaCa + i_p + i_Ca_p)
Component sodium_current
  values: g_Na_Centre = 0 microlitre per second, g_Na_Periphery = 1.2e-06 microlitre per second
  g_Na = g_Na_Centre + FCell * (g_Na_Periphery - g_Na_Centre)
  i_Na = g_Na * m^3 * h * Na_o * F^2 / (R * T) * (exp((V - E_Na) * F / (R * T)) - 1) / (exp(V * F / (R * T)) - 1) * V
Component sodium_current_m_gate
  values: m = 0.0923617
  d(m)/dtime = (m_infinity - m) / tau_m
  m_infinity = (1 / (1 + exp((-V) / 5.46)))^(1 / 3)
  tau_m = 0.0006247 / (0.832 * exp((-0.335) * (V + 56.7)) + 0.627 * exp(0.082 * (V + 65.01))) + 4e-05
Component sodium_current_h_gate
  values: h1 = 0.0159054, h2 = 0.0144522
  F_Na = 0.0952 * exp((-0.063) * (V + 34.4)) / (1 + 1.66 * exp((-0.225) * (V + 63.7))) + 0.0869
  h = (1 - F_Na) * h1 + F_Na * h2
  d(h1)/dtime = (h1_infinity - h1) / tau_h1
  d(h2)/dtime = (h2_infinity - h2) / tau_h2
  h1_infinity = 1 / (1 + exp((V + 66.1) / 6.4))
  h2_infinity = h1_infinity
  tau_h1 = 3.717e-06 * exp((-0.2815) * (V + 17.11)) / (1 + 0.003732 * exp((-0.3426) * (V + 37.76))) + 0.0005977
  tau_h2 = 3.186e-08 * exp((-0.6219) * (V + 18.8)) / (1 + 7.189e-05 * exp((-0.6683) * (V + 34.07))) + 0.003556
Component L_type_Ca_channel
  values: g_Ca_L_Centre = 0.0058 microS, g_Ca_L_Periphery = 0.0659 microS, E_Ca_L = 46.4 millivolt
  g_Ca_L = g_Ca_L_Centre + FCell * (g_Ca_L_Periphery - g_Ca_L_Centre)
  i_Ca_L = g_Ca_L * (f_L * d_L + 0.006 / (1 + exp((-(V + 14.1)) / 6))) * (V - E_Ca_L)
Component L_type_Ca_channel_d_gate
  values: d_L = 0.048049
  d(d_L)/dtime = (d_L_infinity - d_L) / tau_d_L
  alpha_d_L = (-28.38) * (V + 35) / (exp((-(V + 35)) / 2.5) - 1) - 84.9 * V / (exp((-0.208) * V) - 1)
  beta_d_L = 11.42 * (V - 5) / (exp(0.4 * (V - 5)) - 1)
  tau_d_L = 2 / (alpha_d_L + beta_d_L)
  d_L_infinity = 1 / (1 + exp((-(V + 23.1)) / 6))
Component L_type_Ca_channel_f_gate
  values: f_L = 0.487798
  d(f_L)/dtime = (f_L_infinity - f_L) / tau_f_L
  alpha_f_L = 3.12 * (V + 28) / (exp((V + 28) / 4) - 1)
  beta_f_L = 25 / (1 + exp((-(V + 28)) / 4))
  tau_f_L = 1 / (alpha_f_L + beta_f_L)
  f_L_infinity = 1 / (1 + exp((V + 45) / 5))
Component T_type_Ca_channel
  values: g_Ca_T_Centre = 0.0043 microS, g_Ca_T_Periphery = 0.0139 microS, E_Ca_T = 45 millivolt
  g_Ca_T = g_Ca_T_Centre + FCell * (g_Ca_T_Periphery - g_Ca_T_Centre)
  i_Ca_T = g_Ca_T * d_T * f_T * (V - E_Ca_T)
Component T_type_Ca_channel_d_gate
  values: d_T = 0.42074
  d(d_T)/dtime = (d_T_infinity - d_T) / tau_d_T
  alpha_d_T = 1068 * exp((V + 26.3) / 30)
  beta_d_T = 1068 * exp((-(V + 26.3)) / 30)
  tau_d_T = 1 / (alpha_d_T + beta_d_T)
  d_T_infinity = 1 / (1 + exp((-(V + 37)) / 6.8))
Component T_type_Ca_channel_f_gate
  values: f_T = 0.0389684
  d(f_T)/dtime = (f_T_infinity - f_T) / tau_f_T
  alpha_f_T = 15.3 * exp((-(V + 71.7)) / 83.3)
  beta_f_T = 15 * exp((V + 71.7) / 15.38)
  tau_f_T = 1 / (alpha_f_T + beta_f_T)
  f_T_infinity = 1 / (1 + exp((V + 71) / 9))
Component four_AP_sensitive_currents
  values: g_to_Centre = 0.00491 microS, g_to_Periphery = 0.03649 microS, g_sus_Centre = 6.65e-05 microS, g_sus_Periphery = 0.0114 microS
  g_to = g_to_Centre + FCell * (g_to_Periphery - g_to_Centre)
  g_sus = g_sus_Centre + FCell * (g_sus_Periphery - g_sus_Centre)
  i_to = g_to * q * r * (V - E_K)
  i_sus = g_sus * r * (V - E_K)
Component four_AP_sensitive_currents_q_gate
  values: q = 0.297605
  d(q)/dtime = (q_infinity - q) / tau_q
  q_infinity = 1 / (1 + exp((V + 59.37) / 13.1))
  tau_q = 0.0101 + 0.06517 / (0.57 * exp((-0.08) * (V + 49))) + 2.4e-05 * exp(0.1 * (V + 50.93))
Component four_AP_sensitive_currents_r_gate
  values: r = 0.064403
  d(r)/dtime = (r_infinity - r) / tau_r
  r_infinity = 1 / (1 + exp((-(V - 10.93)) / 19.7))
  tau_r = 0.001 * (2.98 + 15.59 / (1.037 * exp(0.09 * (V + 30.61)) + 0.369 * exp((-0.12) * (V + 23.84))))
Component rapid_delayed_rectifying_potassium_current
  values: g_K_r_Centre = 0.000797 microS, g_K_r_Periphery = 0.016 microS
  g_K_r = g_K_r_Centre + FCell * (g_K_r_Periphery - g_K_r_Centre)
  i_K_r = g_K_r * P_a * P_i * (V - E_K)
  P_a = 0.6 * P_af + 0.4 * P_as
Component rapid_delayed_rectifying_potassium_current_P_af_gate
  values: P_af = 0.130342
  d(P_af)/dtime = (P_af_infinity - P_af) / tau_P_af
  P_af_infinity = 1 / (1 + exp((-(V + 14.2)) / 10.6))
  tau_P_af = 1 / (37.2 * exp((V - 9) / 15.9) + 0.96 * exp((-(V - 9)) / 22.5))
Component rapid_delayed_rectifying_potassium_current_P_as_gate
  values: P_as = 0.46961
  d(P_as)/dtime = (P_as_infinity - P_as) / tau_P_as
  P_as_infinity = P_af_infinity
  tau_P_as = 1 / (4.2 * exp((V - 9) / 17) + 0.15 * exp((-(V - 9)) / 21.6))
Component rapid_delayed_rectifying_potassium_current_P_i_gate
  values: P_i = 0.879934, tau_P_i = 0.002 second
  d(P_i)/dtime = (P_i_infinity - P_i) / tau_P_i
  P_i_infinity = 1 / (1 + exp((V + 18.6) / 10.1))
Component slow_delayed_rectifying_potassium_current
  values: g_K_s_Centre = 0.000518 microS, g_K_s_Periphery = 0.0104 microS
  g_K_s = g_K_s_Centre + FCell * (g_K_s_Periphery - g_K_s_Centre)
  i_K_s = g_K_s * xs^2 * (V - E_K_s)
Component slow_delayed_rectifying_potassium_current_xs_gate
  values: xs = 0.0822938
  d(xs)/dtime = alpha_xs * (1 - xs) - beta_xs * xs
  alpha_xs = 14 / (1 + exp((-(V - 40)) / 9))
  beta_xs = 1 * exp((-V) / 45)
Component hyperpolarisation_activated_current
  values: g_f_Na_Centre = 0.000548 microS, g_f_Na_Periphery = 0.0069 microS, g_f_K_Centre = 0.000548 microS, g_f_K_Periphery = 0.0069 microS
  g_f_Na = g_f_Na_Centre + FCell * (g_f_Na_Periphery - g_f_Na_Centre)
  i_f_Na = g_f_Na * y * (V - E_Na)
  g_f_K = g_f_K_Centre + FCell * (g_f_K_Periphery - g_f_K_Centre)
  i_f_K = g_f_K * y * (V - E_K)
Component hyperpolarisation_activated_current_y_gate
  values: y = 0.0388929
  d(y)/dtime = alpha_y * (1 - y) - beta_y * y
  alpha_y = 1 * exp((-(V + 78.91)) / 26.62)
  beta_y = 1 * exp((V + 75.13) / 21.25)
Component sodium_background_current
  values: g_b_Na_Centre = 5.8e-05 microS, g_b_Na_Periphery = 0.000189 microS
  g_b_Na = g_b_Na_Centre + FCell * (g_b_Na_Periphery - g_b_Na_Centre)
  i_b_Na = g_b_Na * (V - E_Na)
Component potassium_background_current
  values: g_b_K_Centre = 2.52e-05 microS, g_b_K_Periphery = 8.19e-05 microS
  g_b_K = g_b_K_Centre + FCell * (g_b_K_Periphery - g_b_K_Centre)
  i_b_K = g_b_K * (V - E_K)
Component calcium_background_current
  values: g_b_Ca_Centre = 1.32e-05 microS, g_b_Ca_Periphery = 4.3e-05 microS
  g_b_Ca = g_b_Ca_Centre + FCell * (g_b_Ca_Periphery - g_b_Ca_Centre)
  i_b_Ca = g_b_Ca * (V - E_Ca)
Component sodium_calcium_exchanger
  values: k_NaCa_Centre = 2.7e-06 nanoA, k_NaCa_Periphery = 8.8e-06 nanoA, d_NaCa = 0.0001, gamma_NaCa = 0.5
  k_NaCa = k_NaCa_Centre + FCell * (k_NaCa_Periphery - k_NaCa_Centre)
  i_NaCa = k_NaCa * (Na_i^3 * Ca_o * exp(0.03743 * V * gamma_NaCa) - Na_o^3 * Ca_i * exp(0.0374 * V * (gamma_NaCa - 1))) / (1 + d_NaCa * (Ca_i * Na_o^3 + Ca_o * Na_i^3))
Component sodium_potassium_pump
  values: K_m_Na = 5.64 millimolar, K_m_K = 0.621 millimolar, i_p_max_Centre = 0.0478 nanoA, i_p_max_Periphery = 0.16 nanoA
  i_p_max = i_p_max_Centre + FCell * (i_p_max_Periphery - i_p_max_Centre)
  i_p = i_p_max * (Na_i / (K_m_Na + Na_i))^3 * (K_o / (K_m_K + K_o))^2 * 1.6 / (1.5 + exp((-(V + 60)) / 40))
Component persistent_calcium_current
  values: i_Ca_p_max_Centre = 0 nanoA, i_Ca_p_max_Periphery = 0 nanoA
  i_Ca_p_max = i_Ca_p_max_Centre + FCell * (i_Ca_p_max_Periphery - i_Ca_p_max_Centre)
  i_Ca_p = i_Ca_p_max * Ca_i / (Ca_i + 0.0004)
Component ionic_concentrations
  values: Na_i = 8 millimolar, Na_o = 140 millimolar, Ca_i = 0.0001 millimolar, Ca_o = 2 millimolar, K_i = 140 millimolar, K_o = 5.4 millimolar
Component reversal_and_equilibrium_potentials
  E_Na = R * T / F * ln(Na_o / Na_i)
  E_K = R * T / F * ln(K_o / K_i)
  E_Ca = R * T / (2 * F) * ln(Ca_o / Ca_i)
  E_K_s = R * T / F * ln((K_o + 0.12 * Na_o) / (K_i + 0.12 * Na_i))